L-ornithine:2-oxoglutarate aminotransferase
KEGG reaction R00668

Equation
L-Ornithine + 2-Oxoglutarate <=> Delta1-Pyrroline-5-carboxylate + L-Glutamate + H2O

Compounds
* H2O (C00001, H2O)
* L-Glutamate (C00025, C5H9NO4)
* 2-Oxoglutarate (C00026, C5H6O5)
* L-Ornithine (C00077, C5H12N2O2)
* Delta1-Pyrroline-5-carboxylate (C04322, C5H7NO2)

Substrate-product pairs
* L-Glutamate / 2-Oxoglutarate (RC00006)
* L-Ornithine / Delta1-Pyrroline-5-carboxylate (RC00353)

Enzymes
* ornithine aminotransferase (EC 2.6.1.13)

Comment
* two-step reaction (R00667+R03314)
